1-phosphatidyl-1D-myo-inositol-4-phosphate inositolbisphosphohydrolase
KEGG reaction R10952

Equation
1-Phosphatidyl-1D-myo-inositol 4-phosphate + H2O <=> 1D-myo-Inositol 1,4-bisphosphate + 1,2-Diacyl-sn-glycerol

Compounds
- H2O (C00001, H2O)
- 1,2-Diacyl-sn-glycerol (C00641, C5H6O5R2)
- 1D-myo-Inositol 1,4-bisphosphate (C01220, C6H14O12P2)
- 1-Phosphatidyl-1D-myo-inositol 4-phosphate (C01277, C11H18O16P2R2)

Substrate-product pairs
- 1,2-Diacyl-sn-glycerol / 1-Phosphatidyl-1D-myo-inositol 4-phosphate (RC00017)
- 1D-myo-Inositol 1,4-bisphosphate / 1-Phosphatidyl-1D-myo-inositol 4-phosphate (RC00425)

Enzymes
- phosphoinositide phospholipase C (EC 3.1.4.11)

Orthologs
- phosphatidylinositol phospholipase C, gamma-1 (PLCG1, K01116): human PLCG1
- phosphatidylinositol phospholipase C, delta (PLCD, K05857): human PLCD3, PLCD1, PLCD4; budding yeast PLC1; Arabidopsis AT2G40116, PLC2, PLC9, PLC8, AT3G55940, PLC1, PLC5, PLC4
- phosphatidylinositol phospholipase C, beta (PLCB, K05858): human PLCB1, PLCB2, PLCB3, PLCB4
- phosphatidylinositol phospholipase C, gamma-2 (PLCG2, K05859): human PLCG2
- phosphatidylinositol phospholipase C, epsilon (PLCE, K05860): human PLCE1
- phosphatidylinositol phospholipase C, zeta (PLCZ, K05861): human PLCZ1
- phosphatidylinositol phospholipase C, eta (PLCH, K19006): human PLCH1, PLCH2
